A KEGG ortholog group

## Reactions catalysed
- Phosphatidylcholine + H2O <=> 1-Acyl-sn-glycero-3-phosphocholine + Fatty acid (R01315)
- Phosphatidylcholine + H2O <=> 2-Acyl-sn-glycero-3-phosphocholine + Fatty acid (R01316)
- Phosphatidylcholine + H2O <=> 1-Acyl-sn-glycero-3-phosphocholine + Arachidonate (R01317)
- Phosphatidylethanolamine + H2O <=> 1-Acyl-sn-glycero-3-phosphoethanolamine + Fatty acid (R02053)
- Phosphatidylethanolamine + H2O <=> 2-Acyl-sn-glycero-3-phosphoethanolamine + Fatty acid (R02054)
- Phosphatidylserine + H2O <=> 2-Acyl-sn-glycero-3-phosphoserine + Fatty acid (R04034)
- Phosphatidylcholine + H2O <=> 1-Acyl-sn-glycero-3-phosphocholine + Linoleate (R07064)
- O-1-Alk-1-enyl-2-acyl-sn-glycero-3-phosphoethanolamine + H2O <=> 1-(1-Alkenyl)-sn-glycero-3-phosphoethanolamine + Carboxylate (R07379)
- 1-Radyl-2-acyl-sn-glycero-3-phosphocholine + H2O <=> 1-Organyl-2-lyso-sn-glycero-3-phosphocholine + Carboxylate (R07387)
- Phosphatidylcholine + H2O <=> 1-Acyl-sn-glycero-3-phosphocholine + (9Z,12Z,15Z)-Octadecatrienoic acid (R07859)
- Phosphatidylcholine + H2O <=> 2-Acyl-sn-glycero-3-phosphocholine + (9Z,12Z,15Z)-Octadecatrienoic acid (R07860)

## Pathways
- Glycerophospholipid metabolism (map00564)
- Ether lipid metabolism (map00565)
- Arachidonic acid metabolism (map00590)
- Linoleic acid metabolism (map00591)
- alpha-Linolenic acid metabolism (map00592)
- Metabolic pathways (map01100)
- Biosynthesis of secondary metabolites (map01110)
- Ras signaling pathway (map04014)
- Regulation of lipolysis in adipocytes (map04923)

## Diseases
- Familial partial lipodystrophy (H00420)

## Functional classification
- Enzymes > 3. Hydrolases > 3.1  Acting on ester bonds > 3.1.1  Carboxylic-ester hydrolases > 3.1.1.4  phospholipase A2
- Enzymes > 3. Hydrolases > 3.1  Acting on ester bonds > 3.1.1  Carboxylic-ester hydrolases > 3.1.1.32  phospholipase A1

Name of this ortholog: HRAS-like suppressor 3
KEGG ortholog K16817
Symbol: PLA2G16
EC: 3.1.1.32, 3.1.1.4

## Genes in model organisms
- Homo sapiens (human): PLAAT3, PLAAT2
- Mus musculus (house mouse): Plaat3
- Rattus norvegicus (rat): Plaat3
- Danio rerio (zebrafish): rarres3l, rarres3

## Cross-references
- GO: 0008970 0047499

## References
- Golczak M et al. Structural basis for the acyltransferase activity of lecithin:retinol acyltransferase-like proteins. J Biol Chem 287:23790-807 (2012) doi:10.1074/jbc.M112.361550
